Pathway: L-proline biosynthesis
Organism: Brucella suis biovar 1 (strain 1330)

Class: Amino-acid biosynthesis

Sub-pathway: L-glutamate 5-semialdehyde from L-glutamate
Step 1 of 2: Glutamate 5-kinase, gene proB (BR1844), UniProt P65791, EC 2.7.2.11
  L-glutamate + ATP = L-glutamyl 5-phosphate + ADP [RHEA:14877]
  Location: Cytoplasm
  Function: Catalyzes the transfer of a phosphate group to glutamate to form L-glutamate 5-phosphate.
  Evidence for the pathway: by sequence model
Step 2 of 2: Gamma-glutamyl phosphate reductase, gene proA (BR1843), UniProt Q8FYM3, EC 1.2.1.41
  L-glutamate 5-semialdehyde + phosphate + NADP(+) = L-glutamyl 5-phosphate + NADPH + H(+) [RHEA:19541]
  Location: Cytoplasm
  Evidence for the pathway: by sequence model

Sub-pathway: L-proline from L-ornithine
Step 1 of 1: Ornithine cyclodeaminase, gene ocd (BRA0899), UniProt Q8FVE4, EC 4.3.1.12
  L-ornithine = L-proline + NH4(+) [RHEA:24368]
  Cofactors: NAD(+)
  Function: Catalyzes the conversion of L-ornithine into L-proline with release of ammonia.
  Evidence for the pathway: by similarity
